Organism: Arthrobacter sp. (strain FB24)

Sub-pathway: L-leucine from 3-methyl-2-oxobutanoate
Step 1 of 4: 2-isopropylmalate synthase, gene leuA (Arth_2226), UniProt A0JX36, EC 2.3.3.13
  3-methyl-2-oxobutanoate + acetyl-CoA + H2O = (2S)-2-isopropylmalate + CoA + H(+) [RHEA:21524]
  Cofactors: Mg(2+)
  Location: Cytoplasm
  Evidence for the pathway: by sequence model
Step 2 of 4: 3-isopropylmalate dehydratase large subunit, gene leuC (Arth_2519), UniProt A0JXX8, EC 4.2.1.33
  (2R,3S)-3-isopropylmalate = (2S)-2-isopropylmalate [RHEA:32287]
  Cofactors: [4Fe-4S] cluster
  Evidence for the pathway: by sequence model
Step 2 of 4: 3-isopropylmalate dehydratase small subunit, gene leuD (Arth_2518), UniProt A0JXX7, EC 4.2.1.33
  (2R,3S)-3-isopropylmalate = (2S)-2-isopropylmalate [RHEA:32287]
  Evidence for the pathway: by sequence model

Pathway: L-leucine biosynthesis (amino-acid biosynthesis) in Arthrobacter sp. (strain FB24).
